(3R,4R)-7,2,4,2'-tetrahydroxy-4',5'-methylenedioxyisoflav-3-ene (cpd35449) in ModelSEED biochemistry

formula C16H14O7, charge 0, mass 318.282; SMILES Oc1ccc2c(c1)OC[C@](O)(c1cc3c(cc1O)OCO3)[C@@H]2O; InChIKey KHOHESBWQHHPLS-CVEARBPZSA-N

MetaCyc CPD-20039

Formed in:
- NADPH + O2 + H+ + 7,2,2'-trihydroxy-4',5'-methylenedioxyisoflav-3-ene => H2O + NADP + (3R,4R)-7,2,4,2'-tetrahydroxy-4',5'-methylenedioxyisoflav-3-ene (rxn40724)
Consumed in:
- (3R,4R)-7,2,4,2'-tetrahydroxy-4',5'-methylenedioxyisoflav-3-ene => H2O + (+)-6a-Hydroxymaackiain (rxn42411)